AMP biosynthesis via salvage pathway in Delftia acidovorans (strain DSM 14801 / SPH-1)

Class: Purine metabolism

Sub-pathway: AMP from ADP
Step 1 of 1: Adenylate kinase, gene adk (Daci_3567), UniProt A9BWI1, EC 2.7.4.3
  AMP + ATP = 2 ADP [RHEA:12973]
  Location: Cytoplasm
  Function: Catalyzes the reversible transfer of the terminal phosphate group between ATP and AMP. Plays an important role in cellular energy homeostasis and in adenine nucleotide metabolism.
  Evidence for the pathway: by sequence model
